Ligand: CCK-8
Type: peptide

Targets:
1. CCK1 receptor [CCKAR] (agonist; human)
2. CCK1 receptor [Cckar] (agonist, full agonist; pIC50 9.9; rat; PMID 1975695)
3. CCK1 receptor [Cckar] (agonist, full agonist; pIC50 7.2; rat; PMID 1975695)
4. CCK2 receptor [CCKBR] (agonist, full agonist; pIC50 9.9-10.0; human; PMID 7681836, 8349705)